MNXR196894: reaction in the MetaNetX namespace

Reaction: 4-hydroxy-2,2'-bipyrrole-5-methanol (MNXM1368219) + NAD(P) (MNXM137) = 4-Hydroxy-2,2'-bipyrrole-5-carbaldehyde (MNXM147386) + NAD(P)H (MNXM162231)
Not balanced or not checked.
Compounds:
- 4-hydroxy-2,2'-bipyrrole-5-methanol (MNXM1368219; seedM:cpd33537), C9H10N2O2, charge 0, SMILES O=C1C=C(C2=CC=CN2)NC1CO
- NAD(P) (MNXM137; metacycM:NAD-P-OR-NOP), C21H25N7O14P2*, charge -1, SMILES [*]O[C@@H]1[C@H](O)[C@@H](COP(=O)([O-])OP(=O)([O-])OC[C@H]2O[C@@H]([N+]3=CC=CC(C(N)=O)=C3)[C@H](O)[C@@H]2O)O[C@H]1N1C=NC2=C(N)N=CN=C21
- 4-Hydroxy-2,2'-bipyrrole-5-carbaldehyde (MNXM147386; chebi:182500), C9H8N2O2, charge 0, SMILES O=CC1=C(O)C=C(C2=CC=CN2)N1
- NAD(P)H (MNXM162231; metacycM:NADH-P-OR-NOP), C21H26N7O14P2*, charge -2, SMILES [*]O[C@@H]1[C@H](O)[C@@H](COP(=O)([O-])OP(=O)([O-])OC[C@H]2O[C@@H](N3C=CCC(C(N)=O)=C3)[C@H](O)[C@@H]2O)O[C@H]1N1C=NC2=C1N=CN=C2N

The same reaction in each source database:
- ModelSEED rxn43530: NAD-P-OR-NOP + 4-hydroxy-2,2'-bipyrrole-5-methanol = H+ + NADH-P-OR-NOP + 4-hydroxy-2,2'-bipyrrole-5-carbaldehyde
